2-(4-(2-carboxyethyl)phenethylamino)-5'-N-ethylcarboxamidoadenosine
Homo sapiens, Comparative Toxicogenomics Database, MeSH C061282

2-(4-(2-carboxyethyl)phenethylamino)-5'-N-ethylcarboxamidoadenosine results in increased expression of mRNA:
- BMAL1, CLOCK, NR1D1 (PMID 22923002)

2-(4-(2-carboxyethyl)phenethylamino)-5'-N-ethylcarboxamidoadenosine results in decreased activity of protein:
- MMP14, MMP2, MMP9 (PMID 16783407)

2-(4-(2-carboxyethyl)phenethylamino)-5'-N-ethylcarboxamidoadenosine results in decreased expression of mRNA:
- MMP9 (PMID 16783407)
- PER2 (PMID 22923002)

2-(4-(2-carboxyethyl)phenethylamino)-5'-N-ethylcarboxamidoadenosine results in increased expression of protein:
- COL3A1 (PMID 27595240)

2-(4-(2-carboxyethyl)phenethylamino)-5'-N-ethylcarboxamidoadenosine affects the localization of protein modified form:
- CTNNB1 (PMID 27595240)

2-(4-(2-carboxyethyl)phenethylamino)-5'-N-ethylcarboxamidoadenosine results in increased secretion of protein:
- VEGFA (PMID 20067761)

Interactions in context:
- 2-(4-(2-carboxyethyl)phenethylamino)-5'-N-ethylcarboxamidoadenosine binds to and results in increased activity of ADORA2A protein (PMID 30555576)
- 2-(4-(2-carboxyethyl)phenethylamino)-5'-N-ethylcarboxamidoadenosine inhibits the reaction [Caffeine results in decreased expression of ADORA2A mRNA] (PMID 26367767)
- 2-(4-(2-carboxyethyl)phenethylamino)-5'-N-ethylcarboxamidoadenosine inhibits the reaction [Caffeine results in decreased expression of ADORA2A protein] (PMID 26367767)
- 2-(4-(2-carboxyethyl)phenethylamino)-5'-N-ethylcarboxamidoadenosine inhibits the reaction [Caffeine results in increased expression of BECN1 protein] (PMID 30555576)
- [2-(4-(2-carboxyethyl)phenethylamino)-5'-N-ethylcarboxamidoadenosine co-treated with TNF protein] results in increased expression of BMAL1 mRNA (PMID 22923002)
- 2-(4-(2-carboxyethyl)phenethylamino)-5'-N-ethylcarboxamidoadenosine inhibits the reaction [Caffeine inhibits the reaction [2,2'-azobis(2-amidinopropane) results in increased expression of CDKN1A protein]] (PMID 30555576)
- CTNNB1 protein affects the reaction [2-(4-(2-carboxyethyl)phenethylamino)-5'-N-ethylcarboxamidoadenosine results in increased expression of COL3A1 protein] (PMID 27595240)
- 2-(4-(2-carboxyethyl)phenethylamino)-5'-N-ethylcarboxamidoadenosine results in increased expression of and affects the phosphorylation of CTNNB1 protein (PMID 27595240)
- 2-(4-(2-carboxyethyl)phenethylamino)-5'-N-ethylcarboxamidoadenosine inhibits the reaction [N-(2-cyclohexyloxy-4-nitrophenyl)methanesulfonamide results in decreased expression of CYP27A1 mRNA] (PMID 19035488)
- 2-(4-(2-carboxyethyl)phenethylamino)-5'-N-ethylcarboxamidoadenosine inhibits the reaction [N-(2-cyclohexyloxy-4-nitrophenyl)methanesulfonamide results in decreased expression of CYP27A1 protein] (PMID 19035488)
- 2-(4-(2-carboxyethyl)phenethylamino)-5'-N-ethylcarboxamidoadenosine inhibits the reaction [Caffeine results in increased expression of HMGCR mRNA] (PMID 30825513)
- 2-(4-(2-carboxyethyl)phenethylamino)-5'-N-ethylcarboxamidoadenosine inhibits the reaction [Caffeine results in increased expression of HMGCS1 mRNA] (PMID 30825513)
- 2-(4-(2-carboxyethyl)phenethylamino)-5'-N-ethylcarboxamidoadenosine promotes the reaction [TNF protein results in increased expression of IL10 mRNA] (PMID 22923002)
- [2-(4-(2-carboxyethyl)phenethylamino)-5'-N-ethylcarboxamidoadenosine co-treated with TNF protein] results in decreased expression of IL12A mRNA (PMID 22923002)
- 2-(4-(2-carboxyethyl)phenethylamino)-5'-N-ethylcarboxamidoadenosine inhibits the reaction [Caffeine results in decreased expression of LEP mRNA] (PMID 26367767)
- 2-(4-(2-carboxyethyl)phenethylamino)-5'-N-ethylcarboxamidoadenosine inhibits the reaction [Caffeine results in increased cleavage of MAP1LC3B protein] (PMID 30555576)
- 2-(4-(2-carboxyethyl)phenethylamino)-5'-N-ethylcarboxamidoadenosine inhibits the reaction [Caffeine results in decreased expression of SIRT1 mRNA] (PMID 30825513)
- 2-(4-(2-carboxyethyl)phenethylamino)-5'-N-ethylcarboxamidoadenosine inhibits the reaction [Caffeine inhibits the reaction [2,2'-azobis(2-amidinopropane) results in decreased expression of SIRT3 protein]] (PMID 30555576)
- 2-(4-(2-carboxyethyl)phenethylamino)-5'-N-ethylcarboxamidoadenosine inhibits the reaction [Caffeine results in increased expression of SREBF2 mRNA] (PMID 30825513)
- 2-(4-(2-carboxyethyl)phenethylamino)-5'-N-ethylcarboxamidoadenosine inhibits the reaction [lipopolysaccharide, E. coli O26-B6 results in increased secretion of TNF protein] (PMID 21538184)
- 2-(4-(2-carboxyethyl)phenethylamino)-5'-N-ethylcarboxamidoadenosine inhibits the reaction [Caffeine inhibits the reaction [2,2'-azobis(2-amidinopropane) results in increased phosphorylation of TP53 protein]] (PMID 30555576)

Effects on cell and tissue processes:
- 2-(4-(2-carboxyethyl)phenethylamino)-5'-N-ethylcarboxamidoadenosine inhibits the reaction [Caffeine inhibits the reaction [[2,2'-azobis(2-amidinopropane) results in increased negative regulation of peptidyl-threonine phosphorylation] which results in decreased AMP-activated protein kinase activity]], in Skin, Melanocytes, Cell Line, Tumor (PMID 30555576)
- 2-(4-(2-carboxyethyl)phenethylamino)-5'-N-ethylcarboxamidoadenosine results in decreased apoptotic process, in Neutrophils (PMID 10770286)
- 2-(4-(2-carboxyethyl)phenethylamino)-5'-N-ethylcarboxamidoadenosine results in increased apoptotic process, in Eosinophils (PMID 10770286)
- 8-(4-sulfophenyl)theophylline inhibits the reaction [2-(4-(2-carboxyethyl)phenethylamino)-5'-N-ethylcarboxamidoadenosine results in decreased apoptotic process], in Neutrophils (PMID 10770286)
- 2-(4-(2-carboxyethyl)phenethylamino)-5'-N-ethylcarboxamidoadenosine results in increased cAMP biosynthetic process, in Skin, Melanocytes, Cell Line, Tumor (PMID 30555576)
- Caffeine inhibits the reaction [2-(4-(2-carboxyethyl)phenethylamino)-5'-N-ethylcarboxamidoadenosine results in increased cAMP biosynthetic process], in Skin, Melanocytes, Cell Line, Tumor (PMID 30555576)
- 1,2-bis(2-aminophenoxy)ethane N,N,N',N'-tetraacetic acid acetoxymethyl ester inhibits the reaction [2-(4-(2-carboxyethyl)phenethylamino)-5'-N-ethylcarboxamidoadenosine inhibits the reaction [NPC1 mutant form results in increased cholesterol biosynthetic process]], in Neurons, Cell Line, Tumor (PMID 26631535)
- 1,2-bis(2-aminophenoxy)ethane N,N,N',N'-tetraacetic acid acetoxymethyl ester inhibits the reaction [2-(4-(2-carboxyethyl)phenethylamino)-5'-N-ethylcarboxamidoadenosine inhibits the reaction [NPC1 mutant form results in increased cholesterol biosynthetic process]], in Oligodendroglia, Cell Line, Transformed (PMID 26631535)
- 2-(4-(2-carboxyethyl)phenethylamino)-5'-N-ethylcarboxamidoadenosine inhibits the reaction [NPC1 mutant form results in increased cholesterol biosynthetic process], in Neurons, Cell Line, Tumor (PMID 26631535)
- 2-(4-(2-carboxyethyl)phenethylamino)-5'-N-ethylcarboxamidoadenosine inhibits the reaction [NPC1 mutant form results in increased cholesterol biosynthetic process], in Oligodendroglia, Cell Line, Transformed (PMID 26631535)
- KT 5720 inhibits the reaction [2-(4-(2-carboxyethyl)phenethylamino)-5'-N-ethylcarboxamidoadenosine inhibits the reaction [NPC1 mutant form results in increased cholesterol biosynthetic process]], in Neurons, Cell Line, Tumor (PMID 26631535)
- KT 5720 inhibits the reaction [2-(4-(2-carboxyethyl)phenethylamino)-5'-N-ethylcarboxamidoadenosine inhibits the reaction [NPC1 mutant form results in increased cholesterol biosynthetic process]], in Oligodendroglia, Cell Line, Transformed (PMID 26631535)
- ZM 241385 inhibits the reaction [2-(4-(2-carboxyethyl)phenethylamino)-5'-N-ethylcarboxamidoadenosine inhibits the reaction [NPC1 mutant form results in increased cholesterol biosynthetic process]], in Neurons, Cell Line, Tumor (PMID 26631535)
- ZM 241385 inhibits the reaction [2-(4-(2-carboxyethyl)phenethylamino)-5'-N-ethylcarboxamidoadenosine inhibits the reaction [NPC1 mutant form results in increased cholesterol biosynthetic process]], in Oligodendroglia, Cell Line, Transformed (PMID 26631535)
- 2-(4-(2-carboxyethyl)phenethylamino)-5'-N-ethylcarboxamidoadenosine inhibits the reaction [Caffeine inhibits the reaction [2,2'-azobis(2-amidinopropane) results in increased negative regulation of peptidyl-threonine phosphorylation]], in Skin, Melanocytes, Cell Line, Tumor (PMID 30555576)
- 2-(4-(2-carboxyethyl)phenethylamino)-5'-N-ethylcarboxamidoadenosine inhibits the reaction [Caffeine inhibits the reaction [2,2'-azobis(2-amidinopropane) results in increased oxidative stress-induced premature senescence]], in Skin, Melanocytes, Cell Line, Tumor (PMID 30555576)
- 2-(4-(2-carboxyethyl)phenethylamino)-5'-N-ethylcarboxamidoadenosine inhibits the reaction [Caffeine inhibits the reaction [[2,2'-azobis(2-amidinopropane) results in increased oxidative stress-induced premature senescence] which results in increased siRNA-independent facultative heterochromatin formation]], in Skin, Melanocytes, Cell Line, Tumor (PMID 30555576)
- 2-(4-(2-carboxyethyl)phenethylamino)-5'-N-ethylcarboxamidoadenosine inhibits the reaction [Caffeine results in increased positive regulation of autophagosome assembly], in Skin, Melanocytes, Cell Line, Tumor (PMID 30555576)
- 2-(4-(2-carboxyethyl)phenethylamino)-5'-N-ethylcarboxamidoadenosine results in increased regulation of circadian rhythm, in Monocytes, Cell Line (PMID 22923002)
- 2-(4-(2-carboxyethyl)phenethylamino)-5'-N-ethylcarboxamidoadenosine inhibits the reaction [NPC1 mutant form affects regulation of mitochondrial membrane potential], in Neurons, Cell Line, Tumor (PMID 26631535)
- 2-(4-(2-carboxyethyl)phenethylamino)-5'-N-ethylcarboxamidoadenosine inhibits the reaction [NPC1 mutant form affects regulation of mitochondrial membrane potential], in Oligodendroglia, Cell Line, Transformed (PMID 26631535)
- ZM 241385 inhibits the reaction [2-(4-(2-carboxyethyl)phenethylamino)-5'-N-ethylcarboxamidoadenosine inhibits the reaction [NPC1 mutant form affects regulation of mitochondrial membrane potential]], in Neurons, Cell Line, Tumor (PMID 26631535)
- ZM 241385 inhibits the reaction [2-(4-(2-carboxyethyl)phenethylamino)-5'-N-ethylcarboxamidoadenosine inhibits the reaction [NPC1 mutant form affects regulation of mitochondrial membrane potential]], in Oligodendroglia, Cell Line, Transformed (PMID 26631535)
